Automatic matches of the figure's words to Homo sapiens gene names (unchecked): SRC, FGR, FYN, YES1, PIK3CA, PIK3CB, PIK3CD, PIK3CG, PIK3R3, PIK3R4, PIK3R5, PIK3R6, PIK3R1, PIK3R2, AKT1, AKT2, AKT3

Caption: Graphical illustration of MC degranulation triggered by Spike/RBD proteins. The interaction between spike/RBD proteins and cellular receptors initiates the activation of src kinase, which subsequently stimulates the PI3K/AKT signaling pathway. This, in turn, leads to an accumulation of intracellular calcium ions. The elevated calcium levels facilitate microtubule-dependent granule transport, ultimately promoting MC degranulation
Paper: Spike proteins of coronaviruses activate mast cells for degranulation via stimulating Src/PI3K/AKT/Ca2+ intracellular signaling cascade. Shuang Zhang, et al. J Virol. 2025 May;99(5). PMC12090780, F5
Pathway figure: Graphical illustration of MC degranulation triggered by Spike/RBD proteins
